DeBoeck2021 - Modular approach to modeling the cell cycle, 5 ODE model with 3 bistable switches (BioModels BIOMD0000001080)

Organism: Homo sapiens
Publication: PMID 34379640, doi:10.1371/journal.pcbi.1009008
Annotated as: NCIT:C12508, NCIT:C19987, GO:0051301, GO:0007049

Model of the mammalian cell cycle as a chain of bistable switches. There are three bistable responses: response of E2F to Cyclin D, of Cdk1 to Cyclin B and of APC/C to Cdk1 activity. The model for the given parameters admits a complex limit cycle characterized by transitions through the bistable switches. The bistable responses are modeled directly using a functional motif, not through biochemical interactions. This modular approach allows to easily modify the properties of the bistable response curves. This version of the model correspond to Fig. 7 in the publication. We illustrated how, using this model, the system can be coupled to the circadian clock, by periodically modifying thresholds of one of the switches. We also illustrated how to implement the restriction point checkpoint using this model (those applications are not coded in the associated sbml file and can be seen in Fig. 8 of the publication).
A related, simpler model that illustrates the bistable motif is MODEL2212060001

Compartments: default_compartment (size 1) 

Species
- CycD: initial 69.6
- CycB: initial 32.9; UniProt P14635 CCNB1

Reactions
1. CycD_Synthesis: (nothing) => CycD
   rate = default_compartment * Function_for__J0(d_syn, default_compartment)
   NCIT:C61408
2. CycD_degradation: CycD => (nothing)
   rate = default_compartment * Function_for__J1(APC, CycD, d_deg, default_compartment, delta_d)
3. CycB_synthesis: (nothing) => CycB
   rate = default_compartment * Function_for__J2(E2F, b_syn, default_compartment)
   NCIT:C61408
4. CycB_degradation: CycB => (nothing)
   rate = default_compartment * Function_for__J3(APC, CycB, b_deg, default_compartment, delta_b)

Rules and equations
- Cdk_max = Cdk / 44
- CycD_max = CycD / 185.74
- CycB_max = CycB / 45.92
- APC_max = APC / 0.999992
- E2F_max = E2F / 0.998646
- d(APC)/dt = 1 / epsilon_apc * (Cdk^n / ((K_cdk_apc * xi(APC, alpha_apc, r))^n + Cdk^n) - APC)
- d(E2F)/dt = 1 / epsilon_e2f * (CycD^n / ((K_cyc_e2f * xi(E2F, alpha_e2f, r))^n + CycD^n) - E2F)
- d(Cdk)/dt = 1 / epsilon_cdk * (CycB^n / ((K_cyc_cdk * xi(Cdk / CycB, alpha_cdk, r))^n + CycB^n) * CycB - Cdk)

Functions
- Function_for__J1(APC, CycD, d_deg, default_compartment, delta_d) = d_deg * CycD * (APC + delta_d) / default_compartment
- xi(x, alpha, r) = 1 + alpha * x * (x - 1) * (x - r)
- Function_for__J2(E2F, b_syn, default_compartment) = b_syn * E2F / default_compartment
- Function_for__J3(APC, CycB, b_deg, default_compartment, delta_b) = b_deg * CycB * (APC + delta_b) / default_compartment
- Function_for__J0(d_syn, default_compartment) = d_syn / default_compartment

Parameters
d_syn = 0.15; d_deg = 0.009; APC = 1e-12; delta_d = 0.05; b_syn = 0.03; E2F = 1e-12; b_deg = 0.003; delta_b = 0.05; epsilon_e2f = 0.01; n = 15; K_cyc_e2f = 120; alpha_e2f = 5
r = 0.5; Cdk = 0.8; epsilon_cdk = 0.01; K_cyc_cdk = 40; alpha_cdk = 5; epsilon_apc = 0.01; K_cdk_apc = 20; alpha_apc = 5